Reaction: UDPglucose + Zeatin <-> UDP + O-beta-D-Glucosylzeatin (SABIO-RK)
Pathways: Biosynthesis of secondary metabolites; Zeatin biosynthesis
KEGG Reaction: R02118